Pathway: oxidative phosphorylation
Organism: Myxine glutinosa (Atlantic hagfish)

Class: Energy metabolism

Member: Cytochrome c oxidase subunit 1, gene MT-CO1, UniProt O21079, EC 7.1.1.9
  4 Fe(II)-[cytochrome c] + O2 + 8 H(+)(in) => 4 Fe(III)-[cytochrome c] + 2 H2O + 4 H(+)(out) [RHEA:11436]
  Cofactors: heme, Cu cation
  Location: Mitochondrion inner membrane; Multi-pass membrane protein
  Evidence for the pathway: by similarity
